MNXR179299: ALPHAGALACTOSID-RXN

Reaction: melibiose (MNXM1103965) + H2O (WATER) = beta-D-glucose (MNXM1364060) + aldehydo-D-galactose (MNXM162496)
Mass and charge balanced.

The same reaction in each source database:
- ModelSEED rxn30609 (ALPHAGALACTOSID-RXN; reac_177): H2O + Melibiose = beta-D-Glucose + Galactose
